Redox signaling at the crossroads of human health and disease
Redox signaling at the crossroads of human health and disease. Jing Zuo, et al. MedComm (2020). 2022 Jun;3(2):e127. PMC8971743, F3

Redox regulation of the insulin signaling pathway. Normally, moderate ROS levels inactivate PTPB1 and PTEN and activate AKT, prompting glucose uptake through GLUT4. However, excessive ROS accumulation leads to glutathionylation modification and proteasomal degradation of MKP‐1, which prevents insulin signaling. Simultaneously, ROS burden also inactivates AKT, inhibiting GLUT4 and subsequent glucose uptake, which eventually causes type 2 diabetes
